Reaction: L-serine:NADP+ 3-oxidoreductase
KEGG reaction R10984

[Equation]
L-Serine + NADP+ <=> Aminoacetaldehyde + CO2 + NADPH + H+

[Compounds]
NADPH (C00005, C21H30N7O17P3)
NADP+ (C00006, C21H29N7O17P3)
CO2 (C00011, CO2)
L-Serine (C00065, C3H7NO3)
H+ (C00080, H)
Aminoacetaldehyde (C06735, C2H5NO)

[Substrate-product pairs]
NADPH / NADP+ (RC00001)
L-Serine / Aminoacetaldehyde (RC03319)

[Enzymes]
serine 3-dehydrogenase (NADP+) (EC 1.1.1.276)

[Comment]
two-step reaction (see R06126+R06830)

[Cross-references]
RHEA: 43623
